A compound

Properties:
- Formula: C14H20N2O2
- Exact mass: 248.1525
- Mol weight: 248.3208

This compound is Pindolol.
KEGG compound C07445

Comment:
- Same as: D00513

Cross-references:
- CAS: 13523-86-9
- PubChem: 9648
- ChEBI: 8214
- NIKKAJI: J3.439H
